MNXR181677: aldehyde dehydrogenase [NAD(P)+]

Reaction: NADH + (5Z,8Z,11Z,14Z,17Z)-eicosapentaenoate = dehydroabietadienal + NAD(+) + H2O
Not balanced or not checked.
Compounds:
- NADH (MNXM10; chebi:57945), C21H27N7O14P2, charge -2, SMILES NC(=O)C1=CN([C@@H]2O[C@H](COP(=O)([O-])OP(=O)([O-])OC[C@H]3O[C@@H](N4C=NC5=C4N=CN=C5N)[C@H](O)[C@@H]3O)[C@@H](O)[C@H]2O)C=CC1
- (5Z,8Z,11Z,14Z,17Z)-eicosapentaenoate (MNXM727959; chebi:58562), C20H29O2, charge -1, SMILES CC/C=C\C/C=C\C/C=C\C/C=C\C/C=C\CCCC(=O)[O-]
- dehydroabietadienal (MNXM734770; metacycM:CPD-8724), C20H28O, charge 0, SMILES CC(C)C1=CC=C2C(=C1)CCC1[C@](C)(C=O)CCC[C@]21C
- NAD(+) (MNXM8; chebi:57540), C21H26N7O14P2, charge -1, SMILES NC(=O)C1=CC=C[N+]([C@@H]2O[C@H](COP(=O)([O-])OP(=O)([O-])OC[C@H]3O[C@@H](N4C=NC5=C4N=CN=C5N)[C@H](O)[C@@H]3O)[C@@H](O)[C@H]2O)=C1
- H2O (WATER; mnx:WATER), H2O, charge 0, SMILES [H]O[H]
EC numbers: 1.2.1.5 (aldehyde dehydrogenase [NAD(P)(+)])

The same reaction in each source database:
- ModelSEED rxn36358 (aldehyde dehydrogenase [NAD(P)+]; ALDEHYDE-DEHYDROGENASE-NADORNOP+-RXN.c.metaexp.5Z8Z11Z14Z17Z-EICOSAPENTAENOATE_CPD-8724_NAD_NADH; ALDH; aldehyde:NAD(P)+ oxidoreductase): H2O + NAD + dehydroabietadienal = NADH + Eicosapentaenoic acid
